Caption: BsuRNase HII and mismatch repair correct rNMP mismatches while BER repairs damaged rNMPs. Shown is a model for the repair of mismatched and damaged rNMPs in B. subtilis. MutS, with the aid of β‐clamp (DnaN) and RNase HII, can bind and correct rNMP errors. Since RNase HII is inefficient at processing rG:dT mismatches, we propose that MutS corrects rG:dT, while both MutS and RNase HII correct rA:dC and other mispairs. Since BsuRNase HII is refractory to r8oG (rG*) and rOH, we propose that both are repaired through the BER pathway
Paper: Bacillus subtilis RNase HII Is Inefficient at Processing Guanosine Monophosphate and Damaged Ribonucleotides. Julianna R. Cresti, et al. Mol Microbiol. 2026 Jan 06;125(3). PMC12956042, F5
Pathway figure: BsuRNase HII and mismatch repair correct rNMP mismatches while BER repairs damaged rNMPs
